Pathway figure: Schematic summary of striatal gene expression changes in response to SNCA overexpression
Paper: Analysis of striatal transcriptome in mice overexpressing human wild-type alpha-synuclein supports synaptic dysfunction and suggests mechanisms of neuroprotection for striatal neurons. Yofre Cabeza-Arvelaiz, et al. Mol Neurodegener. 2011;6:83-83. PMC3271045, F4
Automatic matches of the figure's words to Homo sapiens gene names (unchecked): MICE, CARTPT, TTR, DHCR24, BDNF, SYN2, TGM2, MEF2C, DRD2, GRM1

Caption: Schematic summary of striatal gene expression changes in response to SNCA overexpression. Green color is used to represent down-regulated and red color to represent up-regulated genes or pathways. Detailed descriptions and interpretations on gene and pathway changes can be found in the results and discussion.
